# The Integrin (Integrin) Family (TC 8.A.54)

Transporter Classification Database family. Class 8: Accessory Factors Involved in Transport; subclass 8.A: Auxiliary transport proteins. 8 transport systems.

8.A.54.1.1  Integrin α-1 (AITGA1) or CD49 of 1179 aas and 2 TMSs (N- and C-termini). Integrin alpha-1/beta-1 is a receptor for laminin and collagen. It recognizes the proline-hydroxylated sequence G-F-P-G-E-R in collagen. Involved in anchorage-dependent, negative regulation of EGF-stimulated cell growth. Plays a role in sperm-egg fusion as a receptor, but not as the fusogen (Sabetian et al. 2014).
Example: CD49 of Homo sapiens [Animals]
Protein: ITGA1 (P56199) - Integrin alpha-1 - Homo sapiens (Human) - 2 TMS - Membrane / Single-pass type I membrane protein
Structures: 1PT6, 1QC5, 1QCY, 2L8S, 2M32, 4A0Q, 5HGJ

8.A.54.1.2  Integrin α-6 of 1130 aas. Integrin alpha-6/beta-1 is a receptor for laminin on platelets. Integrin alpha-6/beta-4 is a receptor for laminin in epithelial cells and it plays a critical structural role in the hemidesmosome (Pawar et al. 2007).
Example: ITGAE of Homo sapiens [Animals]
Protein: ITGA6 (P23229) - Integrin alpha-6 - Homo sapiens (Human) - 1 TMS - Cell membrane / Single-pass type I membrane protein

8.A.54.1.3  Cochlin of 550 aas and 1 N-terminal TMS, possibly with more TMSs in the rest of the protein. Shows similarity with a protein of TC# 2.A.74.1.6 as well as 8.A.54.1.1. binds to ZCTL2 (SLC44A2), a putative choline transporter (TC# 2.A.92.1.2) (Kommareddi et al. 2007). It may be associated with Meniere's Disease (Lopez-Escamez et al. 2018).
Example: Cochlin of Homo sapiens
Protein: COCH (O43405) - Cochlin - Homo sapiens (Human) - Secreted
Structures: 1JBI

8.A.54.1.4  Integrin alpha5, ITGA5, of 1048 aas. Functions with beta subunits such as beta1 (TC# 9.B.87.1.8) (Häussinger and Kordes 2017). It is a potential biomarker of head and neck squamous cell carcinoma (Zou et al. 2019). Inhibition of endothelial cell migration by thrombospondin-1 type-1 repeats is mediated by beta1 integrins (Short et al. 2005).
Example: Integrin α5 of Homo sapiens
Protein: ITGAV (P06756) - Integrin alpha-V - Homo sapiens (Human) - 2 TMS - Membrane / Single-pass type I membrane protein
Structures: 1JV2, 1L5G, 1M1X, 1U8C, 3IJE, 4G1E, 4G1M, 4MMX, 4MMY, 4MMZ, 4O02, 4UM8, 4UM9, 5FFG, 5FFO, 5NEM, 5NER, 5NET, 5NEU, 6AVQ, 6AVR, 6AVU, 6DJP, 6MK0, 6MSL, 6MSU, 6NAJ, 6OM1, 6OM2, 6UJA, 6UJB, 6UJC

8.A.54.1.5  Integrin alpha7 of 1181 aas and 2 TMSs, N- and C-terminal. Integrin alpha-7/beta-1 is the primary laminin receptor on skeletal myoblasts and adult myofibers (Tran et al. 2007). Signaling via this protein regulates connexin 43, M-cadherin, and myoblast fusion (McClure et al. 2019).
Example: Integrin α7 of Homo sapiens
Protein: ITGA7 (Q13683) - Integrin alpha-7 - Homo sapiens (Human) - 1 TMS - Membrane / Single-pass type I membrane protein

8.A.54.1.6  Transmembrane integrin α-L, ITGAL, of 1170 aas and 2 TMSs, N- and C-terminal. These proteins may play a role in amoeboid swimming, propelled by molecular paddling in lymphocytes (Aoun et al. 2020). Leukocytes can swim, and efficient propulsion is by a rearward and inhomogeneous treadmilling of the cell external membrane. Thus, a molecular paddling by transmembrane proteins linked to and advected by the actin cortex is responsible for motility, whereas freely diffusing transmembrane proteins hinder swimming. Continuous paddling is enabled by a combination of external treadmilling and selective recycling by internal vesicular transport of cortex-bound transmembrane proteins (Aoun et al. 2020).
Example: ITGAL of Homo sapiens
Protein: ITGAL (P20701) - Integrin alpha-L - Homo sapiens (Human) - 2 TMS - Cell membrane / Single-pass type I membrane protein

8.A.54.1.7  Integrin alpha-11, α-11, α11, of 1188 aas and 4 TMSs, one N-terminal, two close to each other in a central location in the protein, and one C-terminal. It is a receptor for collagen (Gullberg and Lundgren-Akerlund 2002). Mechanical tension and integrin beta-1 regulate fibroblast functions (Eckes et al. 2006). Cells contain at least two types of collagen receptors: integrins and discoidin domain receptors (DDRs) (Yeh et al. 2012).
Example: Integrin α11 of Homo sapiens
Protein: ITGA11 (Q9UKX5) - Integrin alpha-11 - Homo sapiens (Human) - 3 TMS - Membrane / Single-pass type I membrane protein

8.A.54.1.8  Alpha 5 integrin of 1049 aas and 2 TMSs, N- and C-terminal. It forms a dimer with the Beta1 integrin of 200 aas and 0 TMSs. This essential heterodimeric transmembrane protein mediates the communication between the extracellular matrix and the cytosolic cytoskeleton in processes of cell adhesion and migration (Dransart et al. 2022).
Example: α5/β1 integrin of Homo sapiens α5 integrin, P08640 β1 integrin, O14713
Proteins: ITGA5 (P08648) - Integrin alpha-5 - Homo sapiens (Human) - 2 TMS - Membrane / Single-pass type I membrane protein; ITGB1BP1 (O14713) - Integrin beta-1-binding protein 1 - Homo sapiens (Human)